darinaparsin
Homo sapiens, Comparative Toxicogenomics Database, MeSH C515055

Darinaparsin results in increased expression of mRNA:
- A2M, ADM, ANKRD1, C5, CALD1, CASP4, CD274, CLU, COL1A2, CPE, CSRP1, EVA1A, F2R, FBN2, FHL2, GADD45A, GLIPR1, GRK4, IL11, MYL9, PCK1, PDGFRA, SERPINE1, SMPD1, TAGLN, TGFB2, UPP1 (PMID 22535156)
- BCL2L11, BMF, CTH, DNAJA1, DNAJB1, DNAJB2, DNAJB4, DNAJB6, GCLM, GGT1, HMOX1, HSPA1A, HSPA1B, HSPA4, HSPA6, HSPB1, HSPD1, HSPH1, ME1, NQO1, PIR, PMAIP1 (PMID 19417148)
- TXNRD1 (PMID 23426167)

Darinaparsin results in decreased expression of mRNA:
- CCL20, CXCL3, CXCL8, EGR1, EREG, G0S2, GDF15, IL1B, SEMA4B, TGFA (PMID 22535156)

Darinaparsin results in increased expression of protein:
- CCNB1, H2AX, H3-3A, PARP1, RAD51 (PMID 36253561)
- ATF4, XBP1 (PMID 22535156)
- GCLC, NQO1 (PMID 23426167)

Darinaparsin results in increased phosphorylation of protein:
- AKT1, FOS, MAPK1, MAPK3 (PMID 25316819)
- H2AX (PMID 22535156)
- JUN (PMID 18633430)

Darinaparsin results in decreased expression of protein:
- DUSP6, FOXO3, PTPN6 (PMID 25316819)
- BCL2L1, MKI67 (PMID 36253561)

Darinaparsin results in increased cleavage of protein:
- CASP3, CASP8, CASP9, PARP1 (PMID 25316819)

Darinaparsin results in increased activity of protein:
- CASP3 (PMID 18633430)
- CASP7 (PMID 23426167)
- HSF1 (PMID 34170685)

Darinaparsin results in decreased phosphorylation of protein:
- BRAF (PMID 25316819)

Darinaparsin affects the expression of protein:
- MYC (PMID 25316819)

Interactions in context:
- Oxygen deficiency inhibits the reaction [darinaparsin results in increased expression of ADM mRNA] (PMID 22535156)
- olaparib promotes the reaction [darinaparsin results in decreased expression of BCL2L1 protein] (PMID 36253561)
- talazoparib promotes the reaction [darinaparsin results in decreased expression of BCL2L1 protein] (PMID 36253561)
- BCL2L11 protein affects the susceptibility to darinaparsin (PMID 19417148)
- BMF protein affects the susceptibility to darinaparsin (PMID 19417148)
- Oxygen deficiency inhibits the reaction [darinaparsin results in increased expression of CALD1 mRNA] (PMID 22535156)
- darinaparsin results in increased cleavage of and results in increased activity of CASP3 protein (PMID 22535156)
- [olaparib co-treated with darinaparsin] results in increased cleavage of CASP3 protein (PMID 36253561)
- [talazoparib co-treated with darinaparsin] results in increased cleavage of CASP3 protein (PMID 36253561)
- talazoparib promotes the reaction [darinaparsin results in increased cleavage of CASP3 protein] (PMID 36253561)
- Oxygen deficiency inhibits the reaction [darinaparsin results in increased expression of CASP4 mRNA] (PMID 22535156)
- Oxygen deficiency inhibits the reaction [darinaparsin results in decreased expression of CCL20 mRNA] (PMID 22535156)
- talazoparib promotes the reaction [darinaparsin results in increased expression of CCNB1 protein] (PMID 36253561)
- Oxygen deficiency inhibits the reaction [darinaparsin results in increased expression of CD274 mRNA] (PMID 22535156)
- Oxygen deficiency inhibits the reaction [darinaparsin results in increased expression of CLU mRNA] (PMID 22535156)
- Oxygen deficiency promotes the reaction [darinaparsin results in increased expression of COL1A2 mRNA] (PMID 22535156)
- Oxygen deficiency inhibits the reaction [darinaparsin results in increased expression of CPE mRNA] (PMID 22535156)
- Oxygen inhibits the reaction [darinaparsin results in decreased expression of CXCL3 mRNA] (PMID 22535156)
- Oxygen inhibits the reaction [darinaparsin results in decreased expression of CXCL8 mRNA] (PMID 22535156)
- Oxygen inhibits the reaction [darinaparsin results in decreased expression of EREG mRNA] (PMID 22535156)
- Oxygen deficiency inhibits the reaction [darinaparsin results in increased expression of F2R mRNA] (PMID 22535156)
- Oxygen inhibits the reaction [darinaparsin results in increased expression of FBN2 mRNA] (PMID 22535156)
- Oxygen deficiency inhibits the reaction [darinaparsin results in decreased expression of G0S2 mRNA] (PMID 22535156)
- Oxygen deficiency inhibits the reaction [darinaparsin results in decreased expression of GDF15 mRNA] (PMID 22535156)
- Oxygen deficiency inhibits the reaction [darinaparsin results in increased expression of GRK4 mRNA] (PMID 22535156)
- H3-3A protein affects the reaction [darinaparsin results in increased expression of H2AX protein] (PMID 36253561)
- darinaparsin promotes the reaction [olaparib results in increased expression of H3-3A protein] (PMID 36253561)
- darinaparsin promotes the reaction [talazoparib results in increased expression of H3-3A protein] (PMID 36253561)
- H3-3A protein affects the reaction [darinaparsin results in increased expression of RAD51 protein] (PMID 36253561)
- H3-3A protein results in increased susceptibility to darinaparsin (PMID 36253561)
- olaparib promotes the reaction [darinaparsin results in increased expression of H3-3A protein] (PMID 36253561)
- [talazoparib co-treated with darinaparsin] results in increased expression of H3-3A protein (PMID 36253561)
- talazoparib promotes the reaction [darinaparsin results in increased expression of H3-3A protein] (PMID 36253561)
- darinaparsin inhibits the reaction [[SMARCA4 protein binds to HMOX1 promoter] which results in increased expression of HMOX1 mRNA] (PMID 23426167, 23426167)
- Oxygen deficiency inhibits the reaction [darinaparsin results in increased expression of HSPA1A mRNA] (PMID 22535156)
- Oxygen deficiency promotes the reaction [darinaparsin results in increased expression of IL11 mRNA] (PMID 22535156)
- Oxygen deficiency inhibits the reaction [darinaparsin results in decreased expression of IL1B mRNA] (PMID 22535156)
- Acetylcysteine inhibits the reaction [darinaparsin results in increased phosphorylation of JUN protein] (PMID 18633430)
- MAP2K4 results in increased susceptibility to darinaparsin (PMID 18633430)
- [talazoparib co-treated with darinaparsin] results in decreased expression of MKI67 protein (PMID 36253561)
- darinaparsin results in increased expression of and results in increased cleavage of PARP1 protein (PMID 36253561)
- olaparib promotes the reaction [darinaparsin results in increased cleavage of PARP1 protein] (PMID 36253561)
- talazoparib promotes the reaction [darinaparsin results in increased cleavage of PARP1 protein] (PMID 36253561)
- Oxygen deficiency inhibits the reaction [darinaparsin results in increased expression of PCK1 mRNA] (PMID 22535156)
- PMAIP1 protein affects the susceptibility to darinaparsin (PMID 19417148)
- Oxygen inhibits the reaction [darinaparsin results in increased expression of SMPD1 mRNA] (PMID 22535156)
- Oxygen deficiency inhibits the reaction [darinaparsin results in increased expression of TAGLN mRNA] (PMID 22535156)
- Oxygen inhibits the reaction [darinaparsin results in increased expression of UPP1 mRNA] (PMID 22535156)

Effects on cell and tissue processes:
- darinaparsin results in increased activation of cysteine-type endopeptidase activity involved in apoptotic process, in Cells, Cultured (PMID 23426167)
- AZD 6244 promotes the reaction [darinaparsin results in increased apoptotic process], in Blood, Cell Line, Tumor (PMID 25316819)
- darinaparsin results in increased apoptotic process, in Jurkat Cells (PMID 25316819)
- darinaparsin results in increased apoptotic process, in Blood, Cell Line, Tumor (PMID 25316819)
- darinaparsin results in increased apoptotic process, in T-Lymphocytes, Cell Line, Tumor (PMID 25316819)
- darinaparsin results in increased apoptotic process, in Lung, Cell Line, Tumor (PMID 36253561)
- [H3-3A protein co-treated with darinaparsin co-treated with olaparib] results in increased apoptotic process, in Lung, Cell Line, Tumor (PMID 36253561)
- [H3-3A protein co-treated with darinaparsin co-treated with talazoparib] results in increased apoptotic process, in Lung, Cell Line, Tumor (PMID 36253561)
- [H3-3A protein co-treated with darinaparsin] results in increased apoptotic process, in Lung, Cell Line, Tumor (PMID 36253561)
- olaparib promotes the reaction [darinaparsin results in increased apoptotic process], in Lung, Cell Line, Tumor (PMID 36253561)
- PTPN6 mutant form inhibits the reaction [darinaparsin results in increased apoptotic process], in T-Lymphocytes, Cell Line, Tumor (PMID 25316819)
- talazoparib promotes the reaction [darinaparsin results in increased apoptotic process], in Lung, Cell Line, Tumor (PMID 36253561)
- U 0126 promotes the reaction [darinaparsin results in increased apoptotic process], in Blood, Cell Line, Tumor (PMID 25316819)
- darinaparsin results in increased cell death, in T-Lymphocytes, Cell Line, Tumor (PMID 25316819)
- NSC-87877 inhibits the reaction [darinaparsin results in increased cell death], in T-Lymphocytes, Cell Line, Tumor (PMID 25316819)
- darinaparsin promotes the reaction [talazoparib results in decreased cell growth], in Lung, Cell Line, Tumor (PMID 36253561)
- darinaparsin results in decreased cell growth, in Lung, Cell Line, Tumor (PMID 36253561)
- talazoparib promotes the reaction [darinaparsin results in decreased cell growth], in Lung, Cell Line, Tumor (PMID 36253561)
- darinaparsin results in decreased cell population proliferation, in Blood, Cell Line, Tumor (PMID 25316819)
- darinaparsin results in decreased cell population proliferation, in T-Lymphocytes, Cell Line, Tumor (PMID 25316819)
- darinaparsin results in decreased cell population proliferation, in Jurkat Cells (PMID 25316819)
- darinaparsin results in decreased cell population proliferation, in Lung, Cell Line, Tumor (PMID 36253561)
- H3-3A protein promotes the reaction [darinaparsin results in decreased cell population proliferation], in Lung, Cell Line, Tumor (PMID 36253561)
- [H3-3A protein results in increased susceptibility to darinaparsin] which results in decreased cell population proliferation, in Lung, Cell Line, Tumor (PMID 36253561)
- olaparib promotes the reaction [darinaparsin results in decreased cell population proliferation], in Lung, Cell Line, Tumor (PMID 36253561)
- talazoparib promotes the reaction [darinaparsin results in decreased cell population proliferation], in Lung, Cell Line, Tumor (PMID 36253561)
- darinaparsin results in decreased cellular metabolic process, in Lung, Cell Line, Tumor (PMID 36253561)
- H3-3A protein promotes the reaction [darinaparsin results in decreased cellular metabolic process], in Lung, Cell Line, Tumor (PMID 36253561)
- [H3-3A protein results in increased susceptibility to darinaparsin] which results in decreased cellular metabolic process, in Lung, Cell Line, Tumor (PMID 36253561)
- [darinaparsin affects mitotic cell cycle process] which results in increased G2/M transition of mitotic cell cycle, in Lung, Cell Line, Tumor (PMID 36253561)
- olaparib promotes the reaction [[darinaparsin affects mitotic cell cycle process] which results in increased G2/M transition of mitotic cell cycle], in Lung, Cell Line, Tumor (PMID 36253561)
- talazoparib promotes the reaction [[darinaparsin affects mitotic cell cycle process] which results in increased G2/M transition of mitotic cell cycle], in Lung, Cell Line, Tumor (PMID 36253561)
- darinaparsin affects mitotic cell cycle process, in Lung, Cell Line, Tumor (PMID 36253561)
- darinaparsin results in increased negative regulation of mitotic cell cycle, in Jurkat Cells (PMID 25316819)
- darinaparsin results in increased negative regulation of mitotic cell cycle, in Blood, Cell Line, Tumor (PMID 25316819)
- MAPK1 mutant form inhibits the reaction [darinaparsin results in increased negative regulation of mitotic cell cycle], in Blood, Cell Line, Tumor (PMID 25316819)
- darinaparsin results in increased positive regulation of apoptotic process, in Cells, Cultured (PMID 23426167)
- darinaparsin results in increased positive regulation of apoptotic process, in Cell Line, Tumor (PMID 22535156)
